ubiquinol-10 biosynthesis (late decarboxylation) (MetaCyc pathway; reactions matched in BKMS-react)

1. (2E,6E)-farnesyl diphosphate + 7 isopentenyl diphosphate = 7 diphosphate + all-trans-decaprenyl diphosphate
   enzyme: ditrans,polycis-polyprenyl diphosphate synthase [(2E,6E)-farnesyl diphosphate specific] (EC 2.5.1.87) [Homo sapiens DHDDS, NUS1; Mus musculus Dhdds, Nus1; Saccharomyces cerevisiae S288C RER2, SRT1, NUS1; Arabidopsis thaliana DPS]; all-trans-decaprenyl-diphosphate synthase (EC 2.5.1.91) [Homo sapiens PDSS2, PDSS1; Mus musculus Pdss2, Pdss1]
   note: 7-step reaction   see R02061+R07475+R05613+R05612+R05611+R07267+R08747; natural substrates
   ids: KEGG R09249; MetaCyc RXN-21509,RXN-9106; BRENDA BR49323
2. S-adenosyl-L-methionine + 3-demethylubiquinol-10 = S-adenosyl-L-homocysteine + ubiquinol-10 + H+
   enzyme: 3-demethylubiquinol 3-O-methyltransferase (EC 2.1.1.64) [Homo sapiens COQ3; Mus musculus Coq3; Saccharomyces cerevisiae S288C COQ3; Escherichia coli K-12 ubiG; Arabidopsis thaliana COQ3]
   note: natural substrates
   ids: MetaCyc RXN-9237; BRENDA BS407325
3. S-adenosyl-L-methionine + 5-all-trans-decaprenyl-3,4-dihydroxybenzoate = S-adenosyl-L-homocysteine + 5-all-trans-decaprenyl-4-hydroxy-3-methoxybenzoate
   enzyme: polyprenyldihydroxybenzoate methyltransferase (EC 2.1.1.114) [Homo sapiens COQ3; Mus musculus Coq3; Saccharomyces cerevisiae S288C COQ3; Arabidopsis thaliana COQ3]
   note: natural substrates
   ids: MetaCyc RXN-9282; BRENDA BS407329
4. S-adenosyl-L-methionine + all trans-decaprenyl-2-methoxy-6-1,4-benzoquinol = H+ + 6-methoxy-3-methyl-2-all-trans-decaprenyl-1,4-benzoquinol + S-adenosyl-L-homocysteine
   enzyme: 2-methoxy-6-polyprenyl-1,4-benzoquinol methylase (EC 2.1.1.201) [Homo sapiens COQ5; Mus musculus Coq5; Saccharomyces cerevisiae S288C COQ5; Escherichia coli K-12 ubiE; Arabidopsis thaliana COQ5]
   note: natural substrates
   ids: MetaCyc RXN-9235
5. all-trans-decaprenyl diphosphate + 4-hydroxybenzoate = 4-hydroxy-3-decaprenylbenzoate + diphosphate
   enzyme: 4-hydroxybenzoate polyprenyltransferase (EC 2.5.1.39) [Homo sapiens COQ2, UBIAD1; Mus musculus Coq2, Ubiad1; Saccharomyces cerevisiae S288C COQ2; Escherichia coli K-12 ubiA; Arabidopsis thaliana PPT1]
   note: natural substrates
   ids: MetaCyc RXN-9230
6. 6-(all-trans-decaprenyl)-2-methoxy-phenol + dioxygen + NADPH + H+ = all trans-decaprenyl-2-methoxy-6-1,4-benzoquinol + H2O + NADP+
   enzyme:  (EC 1.14.13.M56)
   note: natural substrates
   ids: MetaCyc RXN-9234
7. 6-methoxy-3-methyl-2-all-trans-decaprenyl-1,4-benzoquinol + dioxygen + reduced two electron carrier = 3-demethylubiquinol-10 + H2O + oxidized electron carrier
   enzyme: 3-demethoxyubiquinol 3-hydroxylase (EC 1.14.99.60) [Saccharomyces cerevisiae S288C CAT5; Escherichia coli K-12 ubiF]
   note: natural substrates, generic
   ids: MetaCyc RXN-9236
8. 4-hydroxy-3-decaprenylbenzoate + dioxygen + NADPH + H+ = 3,4-dihydroxy-5-all-trans-decaprenylbenzoate + H2O + NADP+
   enzyme:  (EC 1.14.13.M81)
   note: natural substrates
   ids: MetaCyc RXN-9279
9. H+ + 3-methoxy-4-hydroxy-5-all-trans-decaprenylbenzoate = 6-(all-trans-decaprenyl)-2-methoxy-phenol + CO2
   enzyme:  (EC 4.1.1)
   note: natural substrates
   ids: MetaCyc RXN-9285
Gene names in square brackets are Swiss-Prot proteins with that EC number.